Peptide transporter 4
Class: transporter
Family: SLC15 family of peptide transporters
Genes: human SLC15A4; mouse Slc15a4; rat Slc15a4

Ligands:
AJ2-30 (inhibitor, inhibition; pIC50 5.7; human; PMID 38191941)
[14C]histidine (binding, non-selective; human; PMID 9092568, 27845049, 29305823)
[3H]histidine (non-selective; human; PMID 16289537, 27543355, 22950754, 27845049)